SMT1 (SGD:S000003683)
GO-CAM causal activity model. Organism: Saccharomyces cerevisiae S288C.

Annotated activities:
- SMT1 has no recorded biological process [no data found: GO_REF:0000015]
- SMT1 has no recorded molecular function [no data found: GO_REF:0000015]
Other statements:
- SMT1 (located in mitochondrion) [high throughput direct assay: PMID 14562095]